Ortholog: 4-nitrophenol 2-monooxygenase / 4-nitrocatechol 4-monooxygenase, reductase component
KEGG ortholog K21727
Symbol: npcB

## Reactions catalysed
4-Nitrophenol + Oxygen + NADH + H+ <=> 4-Nitrocatechol + NAD+ + H2O (R03023)

## Pathways
Aminobenzoate degradation (map00627)
Microbial metabolism in diverse environments (map01120)

## Cross-references
COG: COG1853

## References
Kitagawa W et al. A novel p-nitrophenol degradation gene cluster from a gram-positive bacterium, Rhodococcus opacus SAO101. J Bacteriol 186:4894-902 (2004) doi:10.1128/JB.186.15.4894-4902.2004
